Organism: Homo sapiens
Source: NetPath pathway

Members (113):
1. AKT1, AP1B1, AP2B1, APP, BAX, BCAR1, CASP3, CASP9, CBL, CCNB1, CCNE1, CDC25C, CDH1, CDK1, CDK2, CDKN1A, CDV3, CLINT1, CSNK2A1, CSNK2B, CTNNB1, CTTN, DLG3, DOK2, EGR1, FGF1, FGFR1, FGFR2, FGFR3, FGFR4, FIBP, FLOT2, FRS2, GAB1, GRB2, GSK3B, HGS, HRAS, HSP90AA1, HSPA9, INPPL1, ITGAV, ITGB3, JAK2, JUN, KPNA1, KPNB1, KRAS, LAMTOR1, LRRC59
2. MAP2K1, MAP2K2, MAP2K4, MAPK1, MAPK14, MAPK3, MAPK7, MAPK8, MAPK9, MAPKAPK2, MTOR, MUC1, NFKB1, NR1H3, NRAS, PDLIM3, PIN4, PKMYT1, PKP4, PLCG1, PPP2CA, PPP2R1A, PRKCD, PRKCSH, PTK2, PTPN11, PTPN18, PTTG1IP, RAB11A, RAC1, RAF1, RAN, RB1, RBL1, RBL2, RELA, RPS6KA1, RPS6KA2, RPS6KA3, RPS6KB1, SCAMP1, SCAMP3, SDC1, SH2B1, SHC1, SLAMF7, SLC38A5, SLC7A6, SOS1, SP1
3. SPHK1, SPRY2, SRC, STAM2, STAT1, STAT3, TFRC, TMEM63B, TNS3, TOM1L2, TPCN1, XPO1, YES1

Category: Fibroblast growth factor-1 (FGF1)